Relations of Homo sapiens PSEN2 in INOH, through Pathway Commons
These relations were computed from reaction records, so a cited paper may support only one of the underlying steps. Where INOH names a whole class, such as kinases, every member is listed, tested or not.

PSEN2 changes the state of NOTCH1 [PMID 9620803, 10206645, 10879540, 11408475, 12209127, 12651094 and 6 more]; NOTCH2 [PMID 9620803, 10206645, 11518718, 12209127, 12651094, 14567914 and 4 more]; NOTCH3 [PMID 11518718, 12651094, 14973298, 14986688, 15288257, 19640841 and 1 more]; NOTCH4 [PMID 11518718, 12651094, 14973298, 14986688, 15123653, 15288257].
PSEN2 controls transport of NOTCH1 [PMID 9620803, 10206645, 10879540, 12209127, 12651094, 14567914 and 5 more]; NOTCH2 [PMID 9620803, 10206645, 11518718, 12209127, 12651094, 14567914 and 4 more]; NOTCH3 [PMID 12651094, 14973298, 14986688, 15288257, 19640841, 24842903]; NOTCH4 [PMID 11518718, 12651094, 14973298, 14986688, 15123653, 15288257].
PSEN2 is in a complex with APH1A [PMID 12297508, 15286082]; APH1B [PMID 15286082]; NCSTN [PMID 12297508, 15286082]; PSENEN [PMID 15286082].